Pyrroloquinoline quinone biosynthesis in Methylobacterium nodulans (strain LMG 21967 / CNCM I-2342 / ORS 2060)

Class: Cofactor biosynthesis

Member: Coenzyme PQQ synthesis protein B, gene pqqB (Mnod_5991), UniProt B8ITW0
  Function: May be involved in the transport of PQQ or its precursor to the periplasm.
  Evidence for the pathway: by sequence model
Member: PqqA peptide cyclase, gene pqqE (Mnod_5988), UniProt B8ITV7, EC 1.21.98.4
  [PQQ precursor protein] + S-adenosyl-L-methionine = E-Y cross-linked-[PQQ precursor protein] + 5'-deoxyadenosine + L-methionine + H(+) [RHEA:56836]
  Cofactors: [4Fe-4S] cluster
  Evidence for the pathway: by sequence model
